Schematic describing the effects and proposed response on TLR4 signaling pathway and inflammatory cytokines resulting from resveratrol treatment and HFD
Oral Administration of Resveratrol Alleviates Osteoarthritis Pathology in C57BL/6J Mice Model Induced by a High-Fat Diet. Mengqi Jiang, et al. Mediators Inflamm. 2017;2017:7659023. PMC5303602, F6

Schematic describing the effects and proposed response on TLR4 signaling pathway and inflammatory cytokines resulting from resveratrol treatment and HFD. HFD stimulated serum leptin level and decreased with resveratrol treatment. Leptin may upregulate CD14 via the JAK-STAT3 signaling pathway and activate CD14-dependent TLR4 pathway to induce an inflammatory response (a, dashed line). A positive feedback loop may exist between IL-1β and TLR4 pathway (b, dashed line), and resveratrol-mediated direct (c, dashed line) or indirect (d, dashed line) inhibition of TLR4 expression in cartilage could block the IL-1β-TLR4 pathway feedback loop.

Possible Homo sapiens genes, matched automatically to the figure's text: CD14, TLR4, TRAF6, IL1B
